Variant: LRP6 gain-of-function mutation
KEGG variant 4040v3, Homo sapiens
Type: Gain of function
Gene: LRP6  low-density lipoprotein receptor-related protein 6 isoform b precursor

## Variations
- mutations; OmimVar: 603507

## Networks
- WNT signaling (nt06505)

## Diseases
- Osteopetrosis (H00436)

## References
- Whyte MP et al. New explanation for autosomal dominant high bone mass: Mutation of low-density lipoprotein receptor-related protein 6. Bone 127:228-243 (2019) PMID:31085352
